Organism: Homo sapiens

Receptors in cell-cell communication lists:
1. DLG4 (MAGUK scaffold protein DLG4): listed by NicheNet v1; predicted

Ligand: PCDH10
Protein name: Protocadherin-10